EC 2.3.1.232: methanol O-anthraniloyltransferase (BRENDA)
Reaction: anthraniloyl-CoA + methanol = CoA + O-methyl anthranilate
Class: Transferases > Acyltransferases > Transferring groups other than aminoacyl groups
Synonyms: AMAT, anthraniloyl-coenzyme A (CoA):methanol acyltransferase

Protein:
- Vitis vinifera [Spada 2022]
- AMAT (Q3ZPN4); Vitis labrusca [Wang 2005, Lee 2019, Kim 2019]

Natural substrates and products:
- anthraniloyl-CoA + methanol -> CoA + O-methyl anthranilate; Vitis labrusca [Kim 2019]
- anthraniloyl-CoA + methanol -> CoA + O-methyl anthranilate (the enzyme is solely responsible for the production of O-methyl anthranilate, an important aroma and flavor compound in the grape. In addition to O-methyl anthranilate, the enzyme might be responsible for the production of ethyl butanoate, methyl-3-hydroxy butanoate and ethyl-3-hydroxy butanoate, which are present in large quantities in the Washington Concord grape (Vitis labrusca)); Vitis labrusca [Wang 2005]

Substrates and products:
- anthraniloyl-CoA + methanol -> CoA + O-methyl anthranilate (the enzyme has a broad substrate specificity, and can use a range of alcohols with substantial activity, the best being butanol, benzyl alcohol, iso-pentanol, octanol and 2-propanol. It can use benzoyl-CoA and acetyl-CoA as acyl donors with lower efficiency. The enzyme also shows benzyl alcohol O-benzoyltransferase activity, EC 2.3.1.196); Vitis labrusca [Wang 2005]

Metals and ions:
- Ca2+ (the monovalent and divalent cations K+, Ca2+, Mg2+ and Mn2+ can increase enzyme activity by 50–70% at 5 mM); Vitis labrusca [Wang 2005]
- K+ (the monovalent and divalent cations K+, Ca2+, Mg2+ and Mn2+ can increase enzyme activity by 50–70% at 5 mM); Vitis labrusca [Wang 2005]
- Mg2+ (the monovalent and divalent cations K+, Ca2+, Mg2+ and Mn2+ can increase enzyme activity by 50–70% at 5 mM); Vitis labrusca [Wang 2005]
- Mn2+ (the monovalent and divalent cations K+, Ca2+, Mg2+ and Mn2+ can increase enzyme activity by 50–70% at 5 mM); Vitis labrusca [Wang 2005]

Inhibitors (-):
- Cu2+; Vitis labrusca [Wang 2005]
- Zn2+; Vitis labrusca [Wang 2005]

KM:
- 0.00251 mM for anthraniloyl-CoA (pH 7.5, 20-22°C, cosubstrate: methanol, native enzyme); Vitis labrusca [Wang 2005]
- 0.00478 mM for anthraniloyl-CoA (pH 7.5, 20-22°C, cosubstrate: methanol, recombinant enzyme); Vitis labrusca [Wang 2005]
- 0.015 mM for methanol (pH 7.5, 20-22°C, cosubstrate: anthraniloyl-CoA, native enzyme); Vitis labrusca [Wang 2005]
- 0.032 mM for methanol (pH 7.5, 20-22°C, cosubstrate: anthraniloyl-CoA, recombinant enzyme); Vitis labrusca [Wang 2005]

kcat:
- 0.0035 s-1 for methanol (pH 7.5, 20-22°C, cosubstrate: anthraniloyl-CoA, native enzyme); Vitis labrusca [Wang 2005]
- 0.0058 s-1 for methanol (pH 7.5, 20-22°C, cosubstrate: anthraniloyl-CoA, recombinant enzyme); Vitis labrusca [Wang 2005]
- 0.01 s-1 for anthraniloyl-CoA (pH 7.5, 20-22°C, cosubstrate: methanol, recombinant enzyme); Vitis labrusca [Wang 2005]
- 0.022 s-1 for anthraniloyl-CoA (pH 7.5, 20-22°C, cosubstrate: methanol, native enzyme); Vitis labrusca [Wang 2005]

kcat/KM:
- 0.18 mM-1 s-1 for methanol (pH 7.5, 20-22°C, cosubstrate: anthraniloyl-CoA, recombinant enzyme); Vitis labrusca [Wang 2005]
- 0.24 mM-1 s-1 for methanol (pH 7.5, 20-22°C, cosubstrate: anthraniloyl-CoA, native enzyme); Vitis labrusca [Wang 2005]
- 2.07 mM-1 s-1 for anthraniloyl-CoA (pH 7.5, 20-22°C, cosubstrate: methanol, recombinant enzyme); Vitis labrusca [Wang 2005]
- 8.9 mM-1 s-1 for anthraniloyl-CoA (pH 7.5, 20-22°C, cosubstrate: methanol, native enzyme); Vitis labrusca [Wang 2005]

Function:
- evolution (analysis of protein expression from the berry skin of four red grape biotypes with varying hybrid character. Methanol O-anthraniloyltransferase, is exclusive of the Isabel hybrid grape); Vitis vinifera [Spada 2022]

Source tissue:
- berry (berry skin); Vitis vinifera [Spada 2022]
- berry (the majority of the enzyme in grape tissues is localized to the outer fruit mesocarp); Vitis labrusca [Wang 2005]
- fruit (berry skin); Vitis vinifera [Spada 2022]
- mesocarp (the majority of the enzyme in grape tissues is localized to the outer fruit mesocarp); Vitis labrusca [Wang 2005]

Subunits:
- x * 50000, SDS-PAGE; Vitis labrusca [Wang 2005]
- x * 50200, calculated from sequence; Vitis labrusca [Wang 2005]

Molecular weight:
- 50000 Da (x * 50000, SDS-PAGE); Vitis labrusca [Wang 2005]
- 50200 Da (x * 50200, calculated from sequence); Vitis labrusca [Wang 2005]

pH optimum:
- 7.5 (assay at); Vitis labrusca [Wang 2005]

Temperature optimum:
- 20-22 °C (assay at); Vitis labrusca [Wang 2005]

pH stability:
- 7-9 (stable); Vitis labrusca [Wang 2005]

Thermal stability:
- 35 °C (30 min, stable); Vitis labrusca [Wang 2005]
- 45 °C (5 min, 80% loss of activity); Vitis labrusca [Wang 2005]

Cloning:
- expression in Escherichia coli; Vitis labrusca [Wang 2005]
- NMT encoding N-methyltransferase from Ruta graveolens, AMAT encoding anthraniloyl-coenzyme A (CoA):methanol acyltransferase from Vitis labrusca, and pqsA encoding anthranilate coenzyme A ligase from Pseudomonas aeruginosa were cloned in Escherichia coli; Vitis labrusca [Kim 2019]

Application:
- food industry (analysis of protein expression from the berry skin of four red grape biotypes with varying hybrid character. Methanol O-anthraniloyltransferase synthesises methyl anthranilate, primarily responsible for the foxy odour, is exclusive of the Isabel hybrid grape); Vitis vinifera [Spada 2022]
- synthesis (synthesis of methylated anthranilate derivatives (N-methylanthranilate, methyl anthranilate, and methyl N-methylanthranilate) using engineered strains of Escherichia coli. Approximately, 0.1853 mM N-methylanthranilate and 0.0952 mM methyl N-methylanthranilate are synthesized. Anthranilate derivatives gaining attention due to new biological functions including antinociceptive and analgesic activities); Vitis labrusca [Kim 2019]
- synthesis (three anthranilate derivatives, N-methylanthranilate, methyl anthranilate, and methyl N-methylanthranilate are synthesized using metabolically engineered stains of Escherichia coli. NMT encoding N-methyltransferase from Ruta graveolens, AMAT encoding anthraniloyl-coenzyme A (CoA):methanol acyltransferase from Vitis labrusca, and pqsA encoding anthranilate coenzyme A ligase from Pseudomonas aeruginosa are cloned and Eschetrichia coli strains harboring these genes were used to synthesize the three desired compounds. Escherichia coli mutants (metJ, trpD, tyrR mutants), which provide more anthranilate and/or S-adenosyl methionine, are used to increase the production of the synthesized compounds. 0.1853 mM N-methylanthranilate and 0.0952 mM methyl N-methylanthranilate are synthesized); Vitis labrusca [Lee 2019]

Names used:
- AMAT; Vitis labrusca [Wang 2005, Lee 2019, Kim 2019]
- anthraniloyl-CoA:methanol acyltransferase; Vitis labrusca [Kim 2019]
- anthraniloyl-coenzyme A (CoA):methanol acyltransferase; Vitis labrusca [Wang 2005]
- anthraniloyl-coenzyme A:methanol acyltransferase; Vitis labrusca [Lee 2019, Kim 2019]

References:
[Wang 2005] Wang, J.; De Luca, V. The biosynthesis and regulation of biosynthesis of Concord grape fruit esters, including ’foxy’ methylanthranilate (2005), Plant J., 44, 606-619.
[Lee 2019] Lee, H.L.; Kim, S.Y.; Kim, E.J.; Han, D.Y.; Kim, B.G.; Ahn, J.H. Synthesis of methylated anthranilate derivatives using engineered strains of Escherichia coli (2019), J. Microbiol. Biotechnol., 29, 839-844 .
[Kim 2019] Kim, S.Y.; Kim, H.; Kim, B.G.; Ahn, J.H. Biosynthesis of two hydroxybenzoic acid-amine conjugates in engineered Escherichia coli (2019), J. Microbiol. Biotechnol., 29, 1636-1643.
[Spada 2022] Spada, V.; Di Stasio, L.; Ferranti, P.; Addeo, F.; Mamone, G.; Picariello, G. Differential protein expression in berry skin from red grapes with varying hybrid character (2022), Int. J. Mol. Sci., 23, 1051.